MNXR186725: reaction in the MetaNetX namespace

Reaction: propanoyl-CoA (MNXM1364266) + CO2 (MNXM13) + H(+) (MNXM1) + 2 Reduced-ferredoxins (MNXM681091) = 2-oxobutanoate (MNXM159) + 2 Oxidized-ferredoxins (MNXM588581) + CoA (MNXM727276)
Mass and charge balanced.
Compounds:
- propanoyl-CoA (MNXM1364266; chebi:57392), C24H36N7O17P3S, charge -4, SMILES CCC(=O)SCCNC(=O)CCNC(=O)[C@H](O)C(C)(C)COP(=O)([O-])OP(=O)([O-])OC[C@H]1O[C@@H](N2C=NC3=C2N=CN=C3N)[C@H](O)[C@@H]1OP(=O)([O-])[O-]
- CO2 (MNXM13; chebi:16526), CO2, charge 0, SMILES O=C=O
- H(+) (MNXM1; mnx:PROTON), H, charge 1, SMILES [H+]
- Reduced-ferredoxins (MNXM681091; seedM:cpd28082), Fe2S2*8, charge 5, SMILES [*][*][Fe+2]1([*][*])S[Fe+3]([*][*])([*][*])S1
- 2-oxobutanoate (MNXM159; chebi:16763), C4H5O3, charge -1, SMILES CCC(=O)C(=O)[O-]
- Oxidized-ferredoxins (MNXM588581; seedM:cpd27757), Fe2S2*8, charge 6, SMILES [*][*][Fe+3]1([*][*])S[Fe+3]([*][*])([*][*])S1
- CoA (MNXM727276; chebi:57287), C21H32N7O16P3S, charge -4, SMILES CC(C)(COP(=O)([O-])OP(=O)([O-])OC[C@H]1O[C@@H](N2C=NC3=C2N=CN=C3N)[C@H](O)[C@@H]1OP(=O)([O-])[O-])[C@@H](O)C(=O)NCCC(=O)NCCS

The same reaction in each source database:
- ModelSEED rxn46173: CoA + 2-Oxobutyrate + 2 Oxidized-ferredoxins = CO2 + H+ + Propionyl-CoA + 2 Reduced-ferredoxins
